MNXR165189: reaction in the MetaNetX namespace

Reaction: acetyl-CoA + deslanoside = Lanatoside C + CoA
Mass and charge balanced.
Compounds:
- acetyl-CoA (MNXM1104266; chebi:57288), C23H34N7O17P3S, charge -4, SMILES CC(=O)SCCNC(=O)CCNC(=O)[C@H](O)C(C)(C)COP(=O)([O-])OP(=O)([O-])OC[C@H]1O[C@@H](N2C=NC3=C2N=CN=C3N)[C@H](O)[C@@H]1OP(=O)([O-])[O-]
- deslanoside (MNXM49177; chebi:31468), C47H74O19, charge 0, SMILES C[C@H]1O[C@@H](O[C@H]2CC[C@@]3(C)[C@H](CC[C@@H]4[C@@H]3C[C@@H](O)[C@]3(C)[C@@H](C5=CC(=O)OC5)CC[C@]43O)C2)C[C@H](O)[C@@H]1O[C@H]1C[C@H](O)[C@H](O[C@H]2C[C@H](O)[C@H](O[C@@H]3O[C@H](CO)[C@@H](O)[C@H](O)[C@H]3O)[C@@H](C)O2)[C@@H](C)O1
- Lanatoside C (MNXM59707; keggC:C13470), C49H76O20, charge 0, SMILES CC(=O)O[C@H]1C[C@H](O[C@H]2[C@@H](O)C[C@H](O[C@H]3[C@@H](O)C[C@H](O[C@H]4CC[C@@]5(C)[C@H](CC[C@@H]6[C@@H]5C[C@@H](O)[C@]5(C)[C@@H](C7=CC(=O)OC7)CC[C@]65O)C4)O[C@@H]3C)O[C@@H]2C)O[C@H](C)[C@H]1O[C@@H]1O[C@H](CO)[C@@H](O)[C@H](O)[C@H]1O
- CoA (MNXM727276; chebi:57287), C21H32N7O16P3S, charge -4, SMILES CC(C)(COP(=O)([O-])OP(=O)([O-])OC[C@H]1O[C@@H](N2C=NC3=C2N=CN=C3N)[C@H](O)[C@@H]1OP(=O)([O-])[O-])[C@@H](O)C(=O)NCCC(=O)NCCS
EC numbers: 2.3.1.M87

The same reaction in each source database:
- MetaCyc RXN-20981: acetyl-CoA + deacetyl-lanatoside C => lanatoside C + coenzyme A
